Role of nitric oxide (NO) and peroxynitrite in cardiovascular pathophysiology
Nitric Oxide and Peroxynitrite in Health and Disease. PÁL PACHER, et al. Physiol Rev. ;87(1):315-424. PMC2248324, F9

Role of nitric oxide (NO) and peroxynitrite in cardiovascular pathophysiology. On the one hand, NO by activating soluble guanylate cyclase (sGC)-cGMP signal transduction pathway mediates various physiological/beneficial effects in the cardiovascular system including vasodilation, inhibition of platelet aggregation, anti-inflammatory, antiremodelling, and antiapoptotic effects. On the other hand, under pathological conditions associated with increased oxidative stress and inflammation (myocardial infarction, ischemic heart disease, myocarditis, cardiomyopathy, hypertension, etc.), NO and superoxide (O2•−) react to form peroxynitrite (ONOO−) which induces cell damage via lipid peroxidation, inactivation of enzymes and other proteins by oxidation and nitration, and also activation of stress signaling, matrix metalloproteinases (MMPs) among others (see also ). Peroxynitrite also triggers the release of proapoptotic factors such as cytochrome c and apoptosis-inducing factor (AIF) from the mitochondria, which mediate caspase-dependent and -independent apoptotic death pathways. Moreover, peroxynitrite, in concert with other oxidants, causes stand breaks in DNA, activating the nuclear enzyme poly(ADP-ribose) polymerase-1 (PARP-1). Mild damage of DNA activates the DNA repair machinery. In contrast, once excessive oxidative and nitrosative stress-induced DNA damage occurs, like in various forms of myocardial reperfusion injury and heart failure, overactivated PARP initiates an energy-consuming cycle by transferring ADP-ribose units from nicotinamide adenine dinucleotide (NAD+) to nuclear proteins, resulting in rapid depletion of the intracellular NAD+ and ATP pools, slowing the rate of glycolysis and mitochondrial respiration, eventually leading to cellular dysfunction and death. Poly(ADP-ribose) glycohydrolase (PARG) degrades poly(ADP-ribose) (PAR) polymers, generating free PAR polymer and ADP-ribose. Overactivated PARP also facilitates the expression of a variety of inflammatory genes leading to increased inflammation and associated oxidative stress, thus facilitating the progression of cardiovascular dysfunction and heart failure.
